# C5,C6,C7 convertase

Organism: Homo sapiens

## Subunits
Complement C5b (C5, UniProt P01031). Activation of C5 by a C5 convertase initiates the spontaneous assembly of the late complement components, C5-C9, into the membrane attack complex. C5b has a transient binding site for C6. The C5b-C6 complex is the foundation upon which the lytic complex is assembled.
Complement component C6 (C6, UniProt P13671). Constituent of the membrane attack complex (MAC) that plays a key role in the innate and adaptive immune response by forming pores in the plasma membrane of target cells.
Complement component C7 (C7, UniProt P10643). Constituent of the membrane attack complex (MAC) that plays a key role in the innate and adaptive immune response by forming pores in the plasma membrane of target cells. C7 serves as a membrane anchor.

## Reactions it takes part in
[C2a,C3b,C4b,C5b convertase:Complement component C6] + Complement component C8  => C2a,C3b,C4b Convertase + C5,C6,C7 convertase
[C2a,C3b,C4b,C5b convertase:Complement component C6] + Complement component C7 => C5,C6,C7 convertase + C2a,C3b,C4b Convertase
C5,C6,C7 convertase + Complement component C8  => [Complement component C8 :C5,C6,C7 convertase]
Complement component C9 + [Complement component C8 :C5,C6,C7 convertase] => MAC (Membrane Attack Complex)